MNXR137410: 2-hexaprenyl-3-methyl-6-methoxy-1,4-benzoquinone monooxygenase, mitochondrial

Reaction: 2 2-methoxy-5-methyl-6-all-trans-hexaprenyl-1,4-benzoquinone + O2 = 2 3-demethylubiquinone-6 + 2 H(+)
Mass and charge balanced.
Compounds:
- 2-methoxy-5-methyl-6-all-trans-hexaprenyl-1,4-benzoquinone (MNXM1370509; chebi:28711), C38H56O3, charge 0, SMILES COC1=CC(=O)C(C)=C(C/C=C(\C)CC/C=C(\C)CC/C=C(\C)CC/C=C(\C)CC/C=C(\C)CCC=C(C)C)C1=O
- O2 (MNXM735438; chebi:15379), O2, charge 0, SMILES O=O
- 3-demethylubiquinone-6 (MNXM1371923; chebi:231821), C38H55O4, charge -1, SMILES COC1=C([O-])C(=O)C(C)=C(C/C=C(\C)CC/C=C(\C)CC/C=C(\C)CC/C=C(\C)CC/C=C(\C)CCC=C(C)C)C1=O
- H(+) (MNXM1; mnx:PROTON), H, charge 1, SMILES [H+]

The same reaction in each source database:
- ModelSEED rxn13187 (2-hexaprenyl-3-methyl-6-methoxy-1,4-benzoquinone monooxygenase, mitochondrial; 2-hexaprenyl-3-methyl-6-methoxy-1,4-benzoquinone monooxygenase; 2HPMMBQMOm): 0.5 O2 + 2-Hexaprenyl-3-methyl-6-methoxy-1,4-benzoquinone = H+ + 2-Hexaprenyl-3-methyl-5-hydroxy-6-methoxy-1,4-benzoquinone
